Organism: Gloeobacter violaceus (strain ATCC 29082 / PCC 7421)

Sub-pathway: heme O from protoheme
Step 1 of 1: Protoheme IX farnesyltransferase, gene ctaB (glr2166), UniProt Q7NIL7, EC 2.5.1.141
  heme b + (2E,6E)-farnesyl diphosphate + H2O = Fe(II)-heme o + diphosphate [RHEA:28070]
  Location: Cell inner membrane; Multi-pass membrane protein
  Evidence for the pathway: by sequence model

Pathway: heme O biosynthesis (porphyrin-containing compound metabolism) in Gloeobacter violaceus (strain ATCC 29082 / PCC 7421).
